tetrathionate reductase subunit C
KEGG ortholog K08359
Symbol: ttrC

Reactions catalysed:
- Tetrathionate + 2 e- <=> 2 Thiosulfate (R10150)

Pathways:
- Sulfur metabolism (map00920)
- Metabolic pathways (map01100)
- Microbial metabolism in diverse environments (map01120)
- Sulfur cycle (map01320)
- Two-component system (map02020)

Functional classification:
- KEGG Orthology (KO) > Brite Hierarchies > Protein families: signaling and cellular processes > Transporters
- Transporters > Other transporters > Transmembrane electron carriers

Cross-references:
- TC: 5.A.3.10

References:
- Hensel M et al. The genetic basis of tetrathionate respiration in Salmonella typhimurium. Mol Microbiol 32:275-87 (1999) doi:10.1046/j.1365-2958.1999.01345.x
